HDAC8 (histone deacetylase 8)
Signalling relations curated in SPIKE. Organism: Homo sapiens.

Member of: HDACs (family)
Interacts with: TP53 [PMID 17721440]; RUNX1T1 (IP) [PMID 12874834, 16713569]